RHEA:73839: phenol phosphorylase

Enzyme classification: EC 2.7.1.238, phenol phosphorylase
Equation: phenol + ATP + H2O = phenyl phosphate + AMP + phosphate + 2 H(+)
Left side:
- phenol: CHEBI:15882; formula C6H6O, charge 0; SMILES Oc1ccccc1
- ATP [ATP(4−)]: CHEBI:30616; formula C10H12N5O13P3, charge -4; SMILES Nc1ncnc2c1ncn2[C@@H]1O[C@H](COP(=O)([O-])OP(=O)([O-])OP(=O)([O-])[O-])[C@@H](O)[C@H]1O
- H2O [water]: CHEBI:15377; formula H2O, charge 0; SMILES O
Right side:
- phenyl phosphate [phenyl phosphate(2−)]: CHEBI:193089; formula C6H5O4P, charge -2; SMILES O=P([O-])([O-])Oc1ccccc1
- AMP [adenosine 5'-monophosphate(2−)]: CHEBI:456215; formula C10H12N5O7P, charge -2; SMILES Nc1ncnc2c1ncn2[C@@H]1O[C@H](COP(=O)([O-])[O-])[C@@H](O)[C@H]1O
- phosphate [hydrogenphosphate]: CHEBI:43474; formula HO4P, charge -2; SMILES O=P([O-])([O-])O
- 2 x H(+) [hydron]: CHEBI:15378; formula H, charge 1; SMILES [H+]
Reaction SMILES (left to right): OC1=CC=CC=C1.NC1=NC=NC2=C1N=CN2[C@@H]1O[C@H](COP(=O)([O-])OP(=O)([O-])OP(=O)([O-])[O-])[C@@H](O)[C@H]1O.[H]O[H]>>O=P([O-])([O-])OC1=CC=CC=C1.NC1=NC=NC2=C1N=CN2[C@@H]1O[C@H](COP(=O)([O-])[O-])[C@@H](O)[C@H]1O.O=P([O-])([O-])O.[H+].[H+]
Status: approved, chemically balanced.
Cross-references: MetaCyc PHENOLPHOS-RXN; KEGG R05625

Literature: PMID:15547277, PMID:16980461
